Gabrg1 (MGI:MGI:103156)
Organism: Mus musculus
Type: Gene Ontology causal activity model

Annotated activities:
- Gabrg1 acts causally upstream of or within chemical synaptic transmission [direct assay: PMID 11891290]